Z-Z:*-C3b:N1y-N1y
KEGG reaction class RC00828 (atom-type changes at the reaction centre, the different atoms and the matched atoms)

[Substrate-product pairs]
  Cob(I)alamin / Cyanocobalamin

[Reactions]
  Cyanide ion + Cob(I)alamin + NADP+ <=> Cyanocobalamin + NADPH (R02999)

[Pathways]
  Porphyrin metabolism (rn00860)
  Metabolic pathways (rn01100)
